Organism: Rattus norvegicus
Source: PhosphoSitePlus regulatory sites

Modified sites with a known effect (1):
- T69 phosphorylation: GAAAGGGtPSKGVNF | function: protein conformation; phosphorylation | process: neural plasticity | PMID 35835216

Protein: Prkar2b (protein kinase cAMP-dependent type II regulatory subunit beta)
Protein type: Mitochondrial; Protein kinase, regulatory subunit
UniProt: P12369
